Mpp1 (MGI:MGI:105941)
GO-CAM causal activity model. Organism: Mus musculus.

Other statements:
- Mpp1 (located in cortical cytoskeleton (part of erythrocyte)) [direct assay: PMID 18723693]
- Mpp1 (located in membrane (part of erythrocyte)) [direct assay: PMID 18723693]